MNXR101067: Lidocaine demethylase

Reaction: 2 H(+) (MNXM1) + 2 formate (MNXM39) + monoethylglycinexylidide (MNXM4044) = 2 O2 (MNXM735438) + lidocaine (MNXM91637)
Mass and charge balanced.
Compounds:
- H(+) (MNXM1; mnx:PROTON), H, charge 1, SMILES [H+]
- formate (MNXM39; chebi:15740), CHO2, charge -1, SMILES [H]C(=O)[O-]
- monoethylglycinexylidide (MNXM4044; chebi:222828), C12H18N2O, charge 0, SMILES CCNCC(=O)NC1=C(C)C=CC=C1C
- O2 (MNXM735438; chebi:15379), O2, charge 0, SMILES O=O
- lidocaine (MNXM91637; chebi:6456), C14H22N2O, charge 0, SMILES CCN(CC)CC(=O)NC1=C(C)C=CC=C1C

The same reaction in each source database:
- BiGG LIDODM (Lidocaine demethylase): 2 Formate + 2 H+ + Monoethylglycinexylidide = 2 O2 O2 + Lidocaine
- ModelSEED rxn34683 (lidocaine demethylase; R_LIDODM): 2 O2 + Lidocaine = 2 Formate + 2 H+ + Monoethylglycinexylidide
